A compound

[Properties]
* Formula: C11H20O22P4R2

[Reactions]
* 1-Phosphatidyl-1D-myo-inositol 3-phosphate + 2 ATP <=> this compound + 2 ADP (R04504)
* this compound + H2O <=> 1-Phosphatidyl-D-myo-inositol 4,5-bisphosphate + Orthophosphate (R04513, EC 3.1.3.67)
* ATP + 1-Phosphatidyl-D-myo-inositol 4,5-bisphosphate <=> ADP + this compound (R04545, EC 2.7.1.153)
* this compound + H2O <=> 1-Phosphatidyl-1D-myo-inositol 3,4-bisphosphate + Orthophosphate (R09827, EC 3.1.3.36, 3.1.3.86)

[Pathways]
* Inositol phosphate metabolism (map00562)
* Metabolic pathways (map01100)
* EGFR tyrosine kinase inhibitor resistance (map01521)
* ErbB signaling pathway (map04012)
* Ras signaling pathway (map04014)
* Chemokine signaling pathway (map04062)
* FoxO signaling pathway (map04068)
* Phosphatidylinositol signaling system (map04070)
* Sphingolipid signaling pathway (map04071)
* Phospholipase D signaling pathway (map04072)
* Autophagy - animal (map04140)
* Endocytosis (map04144)
* mTOR signaling pathway (map04150)
* PI3K-Akt signaling pathway (map04151)
* AMPK signaling pathway (map04152)
* Apoptosis (map04210)
* Longevity regulating pathway (map04211)
* Longevity regulating pathway - worm (map04212)
* Longevity regulating pathway - multiple species (map04213)
* Cellular senescence (map04218)
* VEGF signaling pathway (map04370)
* Focal adhesion (map04510)
* Platelet activation (map04611)
* Neutrophil extracellular trap formation (map04613)
* Natural killer cell mediated cytotoxicity (map04650)
* T cell receptor signaling pathway (map04660)
* B cell receptor signaling pathway (map04662)
* Fc epsilon RI signaling pathway (map04664)
* Fc gamma R-mediated phagocytosis (map04666)
* Neurotrophin signaling pathway (map04722)
* Regulation of actin cytoskeleton (map04810)
* Insulin signaling pathway (map04910)
* Progesterone-mediated oocyte maturation (map04914)
* Prolactin signaling pathway (map04917)
* Thyroid hormone signaling pathway (map04919)
* Relaxin signaling pathway (map04926)
* Insulin resistance (map04931)
* Aldosterone-regulated sodium reabsorption (map04960)
* Carbohydrate digestion and absorption (map04973)
* Alzheimer disease (map05010)
* Shigellosis (map05131)
* Salmonella infection (map05132)
* Yersinia infection (map05135)
* Chagas disease (map05142)
* Toxoplasmosis (map05145)
* Hepatitis C (map05160)
* Measles (map05162)
* Human cytomegalovirus infection (map05163)
* Influenza A (map05164)
* Human papillomavirus infection (map05165)
* Human T-cell leukemia virus 1 infection (map05166)
* Kaposi sarcoma-associated herpesvirus infection (map05167)
* Herpes simplex virus 1 infection (map05168)
* Epstein-Barr virus infection (map05169)
* Human immunodeficiency virus 1 infection (map05170)
* Pathways in cancer (map05200)
* Chemical carcinogenesis - receptor activation (map05207)
* Chemical carcinogenesis - reactive oxygen species (map05208)
* Colorectal cancer (map05210)
* Pancreatic cancer (map05212)
* Endometrial cancer (map05213)
* Glioma (map05214)
* Prostate cancer (map05215)
* Melanoma (map05218)
* Chronic myeloid leukemia (map05220)
* Acute myeloid leukemia (map05221)
* Small cell lung cancer (map05222)
* Non-small cell lung cancer (map05223)
* Breast cancer (map05224)
* Hepatocellular carcinoma (map05225)
* Gastric cancer (map05226)
* Choline metabolism in cancer (map05231)
* PD-L1 expression and PD-1 checkpoint pathway in cancer (map05235)
* Diabetic cardiomyopathy (map05415)
* Lipid and atherosclerosis (map05417)

[Networks]
* Human T-cell leukemia virus 1 (HTLV-1) (nt06160)
* Human immunodeficiency virus 1 (HIV-1) (nt06161)
* Hepatitis B virus (HBV) (nt06162)
* Hepatitis C virus (HCV) (nt06163)
* Kaposi sarcoma-associated herpesvirus (KSHV) (nt06164)
* Epstein-Barr virus (EBV) (nt06165)
* Human papillomavirus (HPV) (nt06166)
* Human cytomegalovirus (HCMV) (nt06167)
* Herpes simplex virus 1 (HSV-1) (nt06168)
* Measles virus (MV) (nt06169)
* Influenza A virus (IAV) (nt06170)
* Salmonella (nt06181)
* Shigella (nt06182)
* PI3K signaling (cancer) (nt06214)
* CXCR signaling (cancer) (nt06224)
* Colorectal cancer (nt06260)
* Gastric cancer (nt06261)
* Pancreatic cancer (nt06262)
* Hepatocellular carcinoma (nt06263)
* Renal cell carcinoma (nt06264)
* Non-small cell lung cancer (nt06266)
* Small cell lung cancer (nt06267)
* Melanoma (nt06268)
* Breast cancer (nt06270)
* Endometrial cancer (nt06271)
* Prostate cancer (nt06272)
* Glioma (nt06273)
* Acute myeloid leukemia (nt06275)
* Chronic myeloid leukemia (nt06276)
* Spinocerebellar ataxia (nt06462)
* Amyotrophic lateral sclerosis (nt06464)
* PI3K signaling (nt06530)
* TCR/BCR signaling (nt06537)
* Cytoskeleton in neurons (nt06541)
* NRG-ERBB signaling (nt06543)

[Classification]
* Lipids > GP  Glycerophospholipids > GP09 Glycerophosphoinositol trisphosphates > GP0901 Diacylglycerophosphoinositol trisphosphates

This compound is Phosphatidylinositol-3,4,5-trisphosphate.
KEGG compound C05981
Also called: 1-Phosphatidyl-1D-myo-inositol 3,4,5-trisphosphate; 1,2-Diacyl-sn-glycero-3-phospho-(1'-myo-inositol-3',4',5'-bisphosphate)

[Comment]
* Generic compound in reaction hierarchy

[Cross-references]
* PubChem: 8260
* ChEBI: 16618
